mscL
Escherichia coli K-12 MG1655, RegulonDB 14.5

Location: 3438024-3438434, forward strand
Promoter sequences: the transcription start is the capital letter

Genes in order:
1. mscL (b3291): large conductance mechanosensitive channel

Transcription units:
- mscL, from promoter mscLp, start -23 from mscL, sequence aggattaattaaattcattcctggcaggaaaatggcttaacatttgttagacttatggttGtcggcttcatagggagaata. Strong evidence, PMID 15718303.
